References for The Stereocilin, STRC, Protein (STRC) Family (TC 8.A.186)

Čada, Z., D. Šafka Brožková, Z. Balatková, P. Plevová, D. Rašková, J. Laštůvková, R. Černý, V. Bandúrová, V. Koucký, S. Hrubá, M. Komarc, J. Jenčík, S. Poisson Marková, J. Plzák, J. Kluh, and P. Seeman. (2019). Moderate sensorineural hearing loss is typical for DFNB16 caused by various types of mutations affecting the STRC gene. Eur Arch Otorhinolaryngol 276: 3353-3358.
Watase, C., M. Fuse, Y. Ino, C. Naito, and N. Hiraoka. (2021). Novel insights into immunohistochemical analysis for diagnosing serous neoplasm of the pancreas: aquaporin 1, stereocilin, and transmembrane protein 255B. Histopathology 79: 872-879.